Cacna1h
Organism: Mus musculus
Protein name: Voltage-dependent T-type calcium channel subunit alpha-1H

Ligands in cell-cell communication lists:
- Anandamide: listed by MEBOCOST; metabolite channel